Organism: Burkholderia mallei (strain NCTC 10229)

Sub-pathway: protein N(6)-(lipoyl)lysine from octanoyl-[acyl-carrier-protein]
Step 1 of 2: Octanoyltransferase, gene lipB (BMA10229_A1374), UniProt A2S5Y8, EC 2.3.1.181
  octanoyl-[ACP] + L-lysyl-[protein] = N(6)-octanoyl-L-lysyl-[protein] + holo-[ACP] + H(+) [RHEA:17665]
  Location: Cytoplasm
  Function: Catalyzes the transfer of endogenously produced octanoic acid from octanoyl-acyl-carrier-protein onto the lipoyl domains of lipoate-dependent enzymes. Lipoyl-ACP can also act as a substrate although octanoyl-ACP is likely to be the physiological substrate.
  Evidence for the pathway: by sequence model
Step 2 of 2: Lipoyl synthase, gene lipA (BMA10229_A1375), UniProt A2S5Y9, EC 2.8.1.8
  [[Fe-S] cluster scaffold protein carrying a second [4Fe-4S](2+) cluster] + N(6)-octanoyl-L-lysyl-[protein] + 2 oxidized [2Fe-2S]-[ferredoxin] + 2 S-adenosyl-L-methionine + 4 H(+) = [[Fe-S] cluster scaffold protein] + N(6)-[(R)-dihydrolipoyl]-L-lysyl-[protein] + 4 Fe(3+) + 2 hydrogen sulfide + 2 5'-deoxyadenosine + 2 L-methionine + 2 reduced [2Fe-2S]-[ferredoxin] [RHEA:16585]
  Cofactors: [4Fe-4S] cluster
  Location: Cytoplasm
  Evidence for the pathway: by sequence model

Pathway: protein lipoylation via endogenous pathway (protein modification) in Burkholderia mallei (strain NCTC 10229).
